Ortholog: two-component response regulator ARR-A family
KEGG ortholog K14492
Symbol: ARR-A

[Pathways]
* Plant hormone signal transduction (map04075)

[Genes in model organisms]
* Arabidopsis thaliana (thale cress): ARR4, ARR7, ARR3, ARR15, RR16, RR3, RR5, RR17, ARR9, ARR6
* Oryza sativa japonica (Japanese rice): 107275331, 107275387, OsRR7, OsJ_04783, OsRR2, OsJ_07618, 4331245, OsRR1, OsRR5, OsJ_16592, OsJ_32929, OsJ_35177, OsJ_27037

[Cross-references]
* GO: 0000156

[References]
* Imamura A et al. Response regulators implicated in His-to-Asp phosphotransfer signaling in Arabidopsis. Proc Natl Acad Sci U S A 95:2691-6 (1998) PMID:9482949
* To JP et al. Type-A Arabidopsis response regulators are partially redundant negative regulators of cytokinin signaling. Plant Cell 16:658-71 (2004) doi:10.1105/tpc.018978
* Mason MG et al. Multiple type-B response regulators mediate cytokinin signal transduction in Arabidopsis. Plant Cell 17:3007-18 (2005) doi:10.1105/tpc.105.035451
